C1GALT1 (Homo sapiens): relations recorded in KEGG
These relations were computed from reaction records, so a cited paper may support only one of the underlying steps.

C1GALT1 catalyses a step that follows the step catalysed by B3GLCT; ENTPD3; EXTL3; GBGT1; GCNT3; GCNT4; GXYLT1; GYS2; LFNG; MGAT5B; OGT; PLOD3; PNPT1; POGLUT1; POMGNT1.
C1GALT1 catalyses a step that precedes the step catalysed by AK3; B3GLCT; ENTPD3; ENTPD5; EXTL3; GBGT1; GCNT3 [PMID 9915862, 10753916, 11677243]; GCNT4 [PMID 9915862, 10753916, 11677243]; GXYLT1; LFNG; MGAT5B; OGT; PLOD3; PNPT1; POGLUT1; POMGNT1.